Heterotrimeric GPCR signaling pathway (through G alpha i and pertussis toxin) ( GPCR signaling (pertussis toxin) ) (part 9 of 13)
Source: INOH, through Pathway Commons. Organism: Homo sapiens.
The pairs below are inferred automatically from reactions and complexes. Any citations are for those, not for the pair itself. Where INOH names a whole class, such as kinases, every member is listed, tested or not.

Network:
- Found in complexes with one another: FZD6, WNT9A [PMID 14734786].
- Found in complexes with one another: FZD6, WNT9B [PMID 14734786].
- Found in complexes with one another: FZD7, GNAI1, GNB3, GNGT2 [PMID 14734786].
- Found in complexes with one another: FZD7, GNAI2, GNB5 [PMID 14734786].
- Found in complexes with one another: AGT, FZD7 [PMID 14734786].
- Found in complexes with one another: AREG, FZD7 [PMID 14734786].
- Found in complexes with one another: AVP, FZD7 [PMID 14734786].
- Found in complexes with one another: BDNF, FZD7 [PMID 14734786].
- Found in complexes with one another: BMP10, FZD7 [PMID 14734786].
- Found in complexes with one another: BMP15, FZD7 [PMID 14734786].
- Found in complexes with one another: BMP2, FZD7 [PMID 14734786].
- Found in complexes with one another: BMP3, FZD7 [PMID 14734786].
- Found in complexes with one another: BMP4, FZD7 [PMID 14734786].
- Found in complexes with one another: BMP5, FZD7 [PMID 14734786].
- Found in complexes with one another: BMP6, FZD7 [PMID 14734786].
- Found in complexes with one another: BMP7, FZD7 [PMID 14734786].
- Found in complexes with one another: BMP8B, FZD7 [PMID 14734786].
- Found in complexes with one another: BTC, FZD7 [PMID 14734786].
- Found in complexes with one another: CALCA, FZD7 [PMID 14734786].
- Found in complexes with one another: CALCB, FZD7 [PMID 14734786].
- Found in complexes with one another: CCK, FZD7 [PMID 14734786].
- Found in complexes with one another: CD40LG, FZD7 [PMID 14734786].
- Found in complexes with one another: CD80, FZD7 [PMID 14734786].
- Found in complexes with one another: CD86, FZD7 [PMID 14734786].
- Found in complexes with one another: CGA, FZD7 [PMID 14734786].
- Found in complexes with one another: CRH, FZD7 [PMID 14734786].
- Found in complexes with one another: CSF2, FZD7 [PMID 14734786].
- Found in complexes with one another: CSF3, FZD7 [PMID 14734786].
- Found in complexes with one another: CXCL8, FZD7 [PMID 14734786].
- Found in complexes with one another: DBI, FZD7 [PMID 14734786].
- Found in complexes with one another: DHH, FZD7 [PMID 14734786].
- Found in complexes with one another: DLL1, FZD7 [PMID 14734786].
- Found in complexes with one another: DLL3, FZD7 [PMID 14734786].
- Found in complexes with one another: DLL4, FZD7 [PMID 14734786].
- Found in complexes with one another: EDN1, FZD7 [PMID 14734786].
- Found in complexes with one another: EDN2, FZD7 [PMID 14734786].
- Found in complexes with one another: EDN3, FZD7 [PMID 14734786].
- Found in complexes with one another: EGF, FZD7 [PMID 14734786].
- Found in complexes with one another: EPO, FZD7 [PMID 14734786].
- Found in complexes with one another: EREG, FZD7 [PMID 14734786].
- Found in complexes with one another: FASLG, FZD7 [PMID 14734786].
- Found in complexes with one another: FGF1, FZD7 [PMID 14734786].
- Found in complexes with one another: FGF10, FZD7 [PMID 14734786].
- Found in complexes with one another: FGF11, FZD7 [PMID 14734786].
- Found in complexes with one another: FGF13, FZD7 [PMID 14734786].
- Found in complexes with one another: FGF14, FZD7 [PMID 14734786].
- Found in complexes with one another: FGF16, FZD7 [PMID 14734786].
- Found in complexes with one another: FGF17, FZD7 [PMID 14734786].
- Found in complexes with one another: FGF18, FZD7 [PMID 14734786].
- Found in complexes with one another: FGF19, FZD7 [PMID 14734786].
- Found in complexes with one another: FGF2, FZD7 [PMID 14734786].
- Found in complexes with one another: FGF20, FZD7 [PMID 14734786].
- Found in complexes with one another: FGF21, FZD7 [PMID 14734786].
- Found in complexes with one another: FGF22, FZD7 [PMID 14734786].
- Found in complexes with one another: FGF23, FZD7 [PMID 14734786].
- Found in complexes with one another: FGF3, FZD7 [PMID 14734786].
- Found in complexes with one another: FGF4, FZD7 [PMID 14734786].
- Found in complexes with one another: FGF5, FZD7 [PMID 14734786].
- Found in complexes with one another: FGF6, FZD7 [PMID 14734786].
- Found in complexes with one another: FGF7, FZD7 [PMID 14734786].
- Found in complexes with one another: FGF8, FZD7 [PMID 14734786].
- Found in complexes with one another: FGF9, FZD7 [PMID 14734786].
- Found in complexes with one another: FSHB, FZD7 [PMID 14734786].
- Found in complexes with one another: FZD7, GAL [PMID 14734786].
- Found in complexes with one another: FZD7, GAST [PMID 14734786].
- Found in complexes with one another: FZD7, GCG [PMID 14734786].
- Found in complexes with one another: FZD7, GDF10 [PMID 14734786].
- Found in complexes with one another: FZD7, GDF11 [PMID 14734786].
- Found in complexes with one another: FZD7, GDF2 [PMID 14734786].
- Found in complexes with one another: FZD7, GDF3 [PMID 14734786].
- Found in complexes with one another: FZD7, GDF5 [PMID 14734786].
- Found in complexes with one another: FZD7, GDF6 [PMID 14734786].
- Found in complexes with one another: FZD7, GDF7 [PMID 14734786].
- Found in complexes with one another: FZD7, GDF9 [PMID 14734786].
- Found in complexes with one another: FZD7, GDNF [PMID 14734786].
- Found in complexes with one another: FZD7, GH1 [PMID 14734786].
- Found in complexes with one another: FZD7, GHRH [PMID 14734786].
- Found in complexes with one another: FZD7, GIP [PMID 14734786].
- Found in complexes with one another: FZD7, GNRH1 [PMID 14734786].
- Found in complexes with one another: FZD7, GRP [PMID 14734786].
- Found in complexes with one another: FZD7, HBEGF [PMID 14734786].
- Found in complexes with one another: FZD7, HGF [PMID 14734786].
- Found in complexes with one another: FZD7, IFNA1 [PMID 14734786].
- Found in complexes with one another: FZD7, IFNA10 [PMID 14734786].
- Found in complexes with one another: FZD7, IFNA13 [PMID 14734786].
- Found in complexes with one another: FZD7, IFNA14 [PMID 14734786].
- Found in complexes with one another: FZD7, IFNA16 [PMID 14734786].
- Found in complexes with one another: FZD7, IFNA17 [PMID 14734786].
- Found in complexes with one another: FZD7, IFNA2 [PMID 14734786].
- Found in complexes with one another: FZD7, IFNA21 [PMID 14734786].
- Found in complexes with one another: FZD7, IFNA4 [PMID 14734786].
- Found in complexes with one another: FZD7, IFNA5 [PMID 14734786].
- Found in complexes with one another: FZD7, IFNA6 [PMID 14734786].
- Found in complexes with one another: FZD7, IFNA7 [PMID 14734786].
- Found in complexes with one another: FZD7, IFNA8 [PMID 14734786].
- Found in complexes with one another: FZD7, IFNB1 [PMID 14734786].
- Found in complexes with one another: FZD7, IFNG [PMID 14734786].
- Found in complexes with one another: FZD7, IFNW1 [PMID 14734786].
- Found in complexes with one another: FZD7, IGF1 [PMID 14734786].
- Found in complexes with one another: FZD7, IGF2 [PMID 14734786].
- Found in complexes with one another: FZD7, IHH [PMID 14734786].
- Found in complexes with one another: FZD7, IL10 [PMID 14734786].
- Found in complexes with one another: FZD7, IL11 [PMID 14734786].
- Found in complexes with one another: FZD7, IL12A [PMID 14734786].
- Found in complexes with one another: FZD7, IL12B [PMID 14734786].
- Found in complexes with one another: FZD7, IL13 [PMID 14734786].
- Found in complexes with one another: FZD7, IL15 [PMID 14734786].
- Found in complexes with one another: FZD7, IL16 [PMID 14734786].
- Found in complexes with one another: FZD7, IL17A [PMID 14734786].
- Found in complexes with one another: FZD7, IL18 [PMID 14734786].
- Found in complexes with one another: FZD7, IL1A [PMID 14734786].
- Found in complexes with one another: FZD7, IL1B [PMID 14734786].
- Found in complexes with one another: FZD7, IL3 [PMID 14734786].
- Found in complexes with one another: FZD7, IL4 [PMID 14734786].
- Found in complexes with one another: FZD7, IL5 [PMID 14734786].
- Found in complexes with one another: FZD7, IL6 [PMID 14734786].
- Found in complexes with one another: FZD7, IL7 [PMID 14734786].
- Found in complexes with one another: FZD7, IL9 [PMID 14734786].
- Found in complexes with one another: FZD7, INHA [PMID 14734786].
- Found in complexes with one another: FZD7, INHBA [PMID 14734786].
- Found in complexes with one another: FZD7, INHBB [PMID 14734786].
- Found in complexes with one another: FZD7, INHBC [PMID 14734786].
- Found in complexes with one another: FZD7, INHBE [PMID 14734786].
- Found in complexes with one another: FZD7, INS [PMID 14734786].
- Found in complexes with one another: FZD7, JAG1 [PMID 14734786].
- Found in complexes with one another: FZD7, JAG2 [PMID 14734786].
- Found in complexes with one another: FZD7, KITLG [PMID 14734786].
- Found in complexes with one another: FZD7, KNG1 [PMID 14734786].
- Found in complexes with one another: FZD7, LEP [PMID 14734786].
- Found in complexes with one another: FZD7, LHB [PMID 14734786].
- Found in complexes with one another: FZD7, LIF [PMID 14734786].
- Found in complexes with one another: FZD7, LTA [PMID 14734786].
- Found in complexes with one another: FZD7, MLN [PMID 14734786].
- Found in complexes with one another: FZD7, MSTN [PMID 14734786].
- Found in complexes with one another: FZD7, NDP [PMID 14734786].
- Found in complexes with one another: FZD7, NGF [PMID 14734786].
- Found in complexes with one another: FZD7, NODAL [PMID 14734786].
- Found in complexes with one another: FZD7, NPPA [PMID 14734786].
- Found in complexes with one another: FZD7, NPY [PMID 14734786].
- Found in complexes with one another: FZD7, NRG1 [PMID 14734786].
- Found in complexes with one another: FZD7, NRG2 [PMID 14734786].
- Found in complexes with one another: FZD7, NRG3 [PMID 14734786].
- Found in complexes with one another: FZD7, NRG4 [PMID 14734786].
- Found in complexes with one another: FZD7, NTF3 [PMID 14734786].
- Found in complexes with one another: FZD7, NTF4 [PMID 14734786].
- Found in complexes with one another: FZD7, OXT [PMID 14734786].
- Found in complexes with one another: FZD7, PDGFA [PMID 14734786].
- Found in complexes with one another: FZD7, PDGFB [PMID 14734786].
- Found in complexes with one another: FZD7, POMC [PMID 14734786].
- Found in complexes with one another: FZD7, PPY [PMID 14734786].
- Found in complexes with one another: FZD7, PRL [PMID 14734786].
- Found in complexes with one another: FZD7, PRLH [PMID 14734786].
- Found in complexes with one another: FZD7, PYY [PMID 14734786].
- Found in complexes with one another: FZD7, SCT [PMID 14734786].
- Found in complexes with one another: FZD7, SHH [PMID 14734786].
- Found in complexes with one another: FZD7, SST [PMID 14734786].
- Found in complexes with one another: FZD7, TAC1 [PMID 14734786].
- Found in complexes with one another: FZD7, TAC3 [PMID 14734786].
- Found in complexes with one another: FZD7, TGFA [PMID 14734786].
- Found in complexes with one another: FZD7, TGFB1 [PMID 14734786].
- Found in complexes with one another: FZD7, TGFB2 [PMID 14734786].
- Found in complexes with one another: FZD7, TGFB3 [PMID 14734786].
- Found in complexes with one another: FZD7, THPO [PMID 14734786].
- Found in complexes with one another: FZD7, TNF [PMID 14734786].
- Found in complexes with one another: FZD7, TNFSF10 [PMID 14734786].
- Found in complexes with one another: FZD7, TRH [PMID 14734786].
- Found in complexes with one another: FZD7, TSHB [PMID 14734786].
- Found in complexes with one another: FZD7, TXLNA [PMID 14734786].
- Found in complexes with one another: FZD7, VEGFA [PMID 14734786].
- Found in complexes with one another: FZD7, VEGFB [PMID 14734786].
- Found in complexes with one another: FZD7, VEGFC [PMID 14734786].
- Found in complexes with one another: FZD7, VEGFD [PMID 14734786].
- Found in complexes with one another: FZD7, VIP [PMID 14734786].
- Found in complexes with one another: FZD7, WNT1 [PMID 14734786].
- Found in complexes with one another: FZD7, WNT10A [PMID 14734786].
- Found in complexes with one another: FZD7, WNT10B [PMID 14734786].
- Found in complexes with one another: FZD7, WNT11 [PMID 14734786].
- Found in complexes with one another: FZD7, WNT16 [PMID 14734786].
- Found in complexes with one another: FZD7, WNT2 [PMID 14734786].
- Found in complexes with one another: FZD7, WNT2B [PMID 14734786].
- Found in complexes with one another: FZD7, WNT3 [PMID 14734786].
- Found in complexes with one another: FZD7, WNT3A [PMID 14734786].
- Found in complexes with one another: FZD7, WNT4 [PMID 14734786].
- Found in complexes with one another: FZD7, WNT5A [PMID 14734786].
- Found in complexes with one another: FZD7, WNT5B [PMID 14734786].
- Found in complexes with one another: FZD7, WNT6 [PMID 14734786].
- Found in complexes with one another: FZD7, WNT7A [PMID 14734786].
- Found in complexes with one another: FZD7, WNT7B [PMID 14734786].
- Found in complexes with one another: FZD7, WNT8A [PMID 14734786].
- Found in complexes with one another: FZD7, WNT8B [PMID 14734786].
- Found in complexes with one another: FZD7, WNT9A [PMID 14734786].
- Found in complexes with one another: FZD7, WNT9B [PMID 14734786].
- Found in complexes with one another: FZD8, GNAI1, GNB3, GNGT2 [PMID 14734786].
- Found in complexes with one another: FZD8, GNAI2, GNB5 [PMID 14734786].
- Found in complexes with one another: AGT, FZD8 [PMID 14734786].
- Found in complexes with one another: AREG, FZD8 [PMID 14734786].
- Found in complexes with one another: AVP, FZD8 [PMID 14734786].
- Found in complexes with one another: BDNF, FZD8 [PMID 14734786].
- Found in complexes with one another: BMP10, FZD8 [PMID 14734786].
- Found in complexes with one another: BMP15, FZD8 [PMID 14734786].
- Found in complexes with one another: BMP2, FZD8 [PMID 14734786].
- Found in complexes with one another: BMP3, FZD8 [PMID 14734786].
- Found in complexes with one another: BMP4, FZD8 [PMID 14734786].
- Found in complexes with one another: BMP5, FZD8 [PMID 14734786].
- Found in complexes with one another: BMP6, FZD8 [PMID 14734786].
- Found in complexes with one another: BMP7, FZD8 [PMID 14734786].
- Found in complexes with one another: BMP8B, FZD8 [PMID 14734786].
- Found in complexes with one another: BTC, FZD8 [PMID 14734786].
- Found in complexes with one another: CALCA, FZD8 [PMID 14734786].
- Found in complexes with one another: CALCB, FZD8 [PMID 14734786].
- Found in complexes with one another: CCK, FZD8 [PMID 14734786].
- Found in complexes with one another: CD40LG, FZD8 [PMID 14734786].
- Found in complexes with one another: CD80, FZD8 [PMID 14734786].
- Found in complexes with one another: CD86, FZD8 [PMID 14734786].
- Found in complexes with one another: CGA, FZD8 [PMID 14734786].
- Found in complexes with one another: CRH, FZD8 [PMID 14734786].
- Found in complexes with one another: CSF2, FZD8 [PMID 14734786].
- Found in complexes with one another: CSF3, FZD8 [PMID 14734786].
- Found in complexes with one another: CXCL8, FZD8 [PMID 14734786].
- Found in complexes with one another: DBI, FZD8 [PMID 14734786].
- Found in complexes with one another: DHH, FZD8 [PMID 14734786].
- Found in complexes with one another: DLL1, FZD8 [PMID 14734786].
- Found in complexes with one another: DLL3, FZD8 [PMID 14734786].
- Found in complexes with one another: DLL4, FZD8 [PMID 14734786].
- Found in complexes with one another: EDN1, FZD8 [PMID 14734786].
- Found in complexes with one another: EDN2, FZD8 [PMID 14734786].
- Found in complexes with one another: EDN3, FZD8 [PMID 14734786].
- Found in complexes with one another: EGF, FZD8 [PMID 14734786].
- Found in complexes with one another: EPO, FZD8 [PMID 14734786].
- Found in complexes with one another: EREG, FZD8 [PMID 14734786].
- Found in complexes with one another: FASLG, FZD8 [PMID 14734786].
- Found in complexes with one another: FGF1, FZD8 [PMID 14734786].
- Found in complexes with one another: FGF10, FZD8 [PMID 14734786].
- Found in complexes with one another: FGF11, FZD8 [PMID 14734786].
- Found in complexes with one another: FGF13, FZD8 [PMID 14734786].
- Found in complexes with one another: FGF14, FZD8 [PMID 14734786].
- Found in complexes with one another: FGF16, FZD8 [PMID 14734786].
- Found in complexes with one another: FGF17, FZD8 [PMID 14734786].
- Found in complexes with one another: FGF18, FZD8 [PMID 14734786].
- Found in complexes with one another: FGF19, FZD8 [PMID 14734786].
- Found in complexes with one another: FGF2, FZD8 [PMID 14734786].
- Found in complexes with one another: FGF20, FZD8 [PMID 14734786].
- Found in complexes with one another: FGF21, FZD8 [PMID 14734786].
- Found in complexes with one another: FGF22, FZD8 [PMID 14734786].
- Found in complexes with one another: FGF23, FZD8 [PMID 14734786].
- Found in complexes with one another: FGF3, FZD8 [PMID 14734786].
- Found in complexes with one another: FGF4, FZD8 [PMID 14734786].
- Found in complexes with one another: FGF5, FZD8 [PMID 14734786].
- Found in complexes with one another: FGF6, FZD8 [PMID 14734786].
- Found in complexes with one another: FGF7, FZD8 [PMID 14734786].
- Found in complexes with one another: FGF8, FZD8 [PMID 14734786].
- Found in complexes with one another: FGF9, FZD8 [PMID 14734786].
- Found in complexes with one another: FSHB, FZD8 [PMID 14734786].
- Found in complexes with one another: FZD8, GAL [PMID 14734786].
- Found in complexes with one another: FZD8, GAST [PMID 14734786].
- Found in complexes with one another: FZD8, GCG [PMID 14734786].
- Found in complexes with one another: FZD8, GDF10 [PMID 14734786].
- Found in complexes with one another: FZD8, GDF11 [PMID 14734786].
- Found in complexes with one another: FZD8, GDF2 [PMID 14734786].
- Found in complexes with one another: FZD8, GDF3 [PMID 14734786].
- Found in complexes with one another: FZD8, GDF5 [PMID 14734786].
- Found in complexes with one another: FZD8, GDF6 [PMID 14734786].
- Found in complexes with one another: FZD8, GDF7 [PMID 14734786].
- Found in complexes with one another: FZD8, GDF9 [PMID 14734786].
- Found in complexes with one another: FZD8, GDNF [PMID 14734786].
- Found in complexes with one another: FZD8, GH1 [PMID 14734786].
- Found in complexes with one another: FZD8, GHRH [PMID 14734786].
- Found in complexes with one another: FZD8, GIP [PMID 14734786].
- Found in complexes with one another: FZD8, GNRH1 [PMID 14734786].
- Found in complexes with one another: FZD8, GRP [PMID 14734786].
- Found in complexes with one another: FZD8, HBEGF [PMID 14734786].
- Found in complexes with one another: FZD8, HGF [PMID 14734786].
- Found in complexes with one another: FZD8, IFNA1 [PMID 14734786].
- Found in complexes with one another: FZD8, IFNA10 [PMID 14734786].
- Found in complexes with one another: FZD8, IFNA13 [PMID 14734786].
- Found in complexes with one another: FZD8, IFNA14 [PMID 14734786].
- Found in complexes with one another: FZD8, IFNA16 [PMID 14734786].
- Found in complexes with one another: FZD8, IFNA17 [PMID 14734786].
- Found in complexes with one another: FZD8, IFNA2 [PMID 14734786].
- Found in complexes with one another: FZD8, IFNA21 [PMID 14734786].
- Found in complexes with one another: FZD8, IFNA4 [PMID 14734786].
- Found in complexes with one another: FZD8, IFNA5 [PMID 14734786].
- Found in complexes with one another: FZD8, IFNA6 [PMID 14734786].
- Found in complexes with one another: FZD8, IFNA7 [PMID 14734786].
- Found in complexes with one another: FZD8, IFNA8 [PMID 14734786].
- Found in complexes with one another: FZD8, IFNB1 [PMID 14734786].
- Found in complexes with one another: FZD8, IFNG [PMID 14734786].
- Found in complexes with one another: FZD8, IFNW1 [PMID 14734786].
- Found in complexes with one another: FZD8, IGF1 [PMID 14734786].
- Found in complexes with one another: FZD8, IGF2 [PMID 14734786].
- Found in complexes with one another: FZD8, IHH [PMID 14734786].
- Found in complexes with one another: FZD8, IL10 [PMID 14734786].
- Found in complexes with one another: FZD8, IL11 [PMID 14734786].
- Found in complexes with one another: FZD8, IL12A [PMID 14734786].
- Found in complexes with one another: FZD8, IL12B [PMID 14734786].
- Found in complexes with one another: FZD8, IL13 [PMID 14734786].
- Found in complexes with one another: FZD8, IL15 [PMID 14734786].
- Found in complexes with one another: FZD8, IL16 [PMID 14734786].
- Found in complexes with one another: FZD8, IL17A [PMID 14734786].
- Found in complexes with one another: FZD8, IL18 [PMID 14734786].
- Found in complexes with one another: FZD8, IL1A [PMID 14734786].
- Found in complexes with one another: FZD8, IL1B [PMID 14734786].
- Found in complexes with one another: FZD8, IL3 [PMID 14734786].
- Found in complexes with one another: FZD8, IL4 [PMID 14734786].
- Found in complexes with one another: FZD8, IL5 [PMID 14734786].
- Found in complexes with one another: FZD8, IL6 [PMID 14734786].
- Found in complexes with one another: FZD8, IL7 [PMID 14734786].
- Found in complexes with one another: FZD8, IL9 [PMID 14734786].
- Found in complexes with one another: FZD8, INHA [PMID 14734786].
- Found in complexes with one another: FZD8, INHBA [PMID 14734786].
- Found in complexes with one another: FZD8, INHBB [PMID 14734786].
- Found in complexes with one another: FZD8, INHBC [PMID 14734786].
- Found in complexes with one another: FZD8, INHBE [PMID 14734786].
- Found in complexes with one another: FZD8, INS [PMID 14734786].
- Found in complexes with one another: FZD8, JAG1 [PMID 14734786].
- Found in complexes with one another: FZD8, JAG2 [PMID 14734786].
- Found in complexes with one another: FZD8, KITLG [PMID 14734786].
- Found in complexes with one another: FZD8, KNG1 [PMID 14734786].
- Found in complexes with one another: FZD8, LEP [PMID 14734786].
- Found in complexes with one another: FZD8, LHB [PMID 14734786].
- Found in complexes with one another: FZD8, LIF [PMID 14734786].
- Found in complexes with one another: FZD8, LTA [PMID 14734786].
- Found in complexes with one another: FZD8, MLN [PMID 14734786].
- Found in complexes with one another: FZD8, MSTN [PMID 14734786].
- Found in complexes with one another: FZD8, NDP [PMID 14734786].
- Found in complexes with one another: FZD8, NGF [PMID 14734786].
- Found in complexes with one another: FZD8, NODAL [PMID 14734786].
- Found in complexes with one another: FZD8, NPPA [PMID 14734786].
- Found in complexes with one another: FZD8, NPY [PMID 14734786].
- Found in complexes with one another: FZD8, NRG1 [PMID 14734786].
- Found in complexes with one another: FZD8, NRG2 [PMID 14734786].
- Found in complexes with one another: FZD8, NRG3 [PMID 14734786].
- Found in complexes with one another: FZD8, NRG4 [PMID 14734786].
- Found in complexes with one another: FZD8, NTF3 [PMID 14734786].
- Found in complexes with one another: FZD8, NTF4 [PMID 14734786].
- Found in complexes with one another: FZD8, OXT [PMID 14734786].
- Found in complexes with one another: FZD8, PDGFA [PMID 14734786].
- Found in complexes with one another: FZD8, PDGFB [PMID 14734786].
- Found in complexes with one another: FZD8, POMC [PMID 14734786].
- Found in complexes with one another: FZD8, PPY [PMID 14734786].
- Found in complexes with one another: FZD8, PRL [PMID 14734786].
- Found in complexes with one another: FZD8, PRLH [PMID 14734786].
- Found in complexes with one another: FZD8, PYY [PMID 14734786].
- Found in complexes with one another: FZD8, SCT [PMID 14734786].
- Found in complexes with one another: FZD8, SHH [PMID 14734786].
- Found in complexes with one another: FZD8, SST [PMID 14734786].
- Found in complexes with one another: FZD8, TAC1 [PMID 14734786].
- Found in complexes with one another: FZD8, TAC3 [PMID 14734786].
- Found in complexes with one another: FZD8, TGFA [PMID 14734786].
- Found in complexes with one another: FZD8, TGFB1 [PMID 14734786].
- Found in complexes with one another: FZD8, TGFB2 [PMID 14734786].
- Found in complexes with one another: FZD8, TGFB3 [PMID 14734786].
- Found in complexes with one another: FZD8, THPO [PMID 14734786].
- Found in complexes with one another: FZD8, TNF [PMID 14734786].
- Found in complexes with one another: FZD8, TNFSF10 [PMID 14734786].
- Found in complexes with one another: FZD8, TRH [PMID 14734786].
- Found in complexes with one another: FZD8, TSHB [PMID 14734786].
- Found in complexes with one another: FZD8, TXLNA [PMID 14734786].
- Found in complexes with one another: FZD8, VEGFA [PMID 14734786].
- Found in complexes with one another: FZD8, VEGFB [PMID 14734786].
- Found in complexes with one another: FZD8, VEGFC [PMID 14734786].
- Found in complexes with one another: FZD8, VEGFD [PMID 14734786].
- Found in complexes with one another: FZD8, VIP [PMID 14734786].
- Found in complexes with one another: FZD8, WNT1 [PMID 14734786].
- Found in complexes with one another: FZD8, WNT10A [PMID 14734786].
- Found in complexes with one another: FZD8, WNT10B [PMID 14734786].
- Found in complexes with one another: FZD8, WNT11 [PMID 14734786].
- Found in complexes with one another: FZD8, WNT16 [PMID 14734786].
- Found in complexes with one another: FZD8, WNT2 [PMID 14734786].
- Found in complexes with one another: FZD8, WNT2B [PMID 14734786].
- Found in complexes with one another: FZD8, WNT3 [PMID 14734786].
- Found in complexes with one another: FZD8, WNT3A [PMID 14734786].
- Found in complexes with one another: FZD8, WNT4 [PMID 14734786].
- Found in complexes with one another: FZD8, WNT5A [PMID 14734786].
- Found in complexes with one another: FZD8, WNT5B [PMID 14734786].
- Found in complexes with one another: FZD8, WNT6 [PMID 14734786].
- Found in complexes with one another: FZD8, WNT7A [PMID 14734786].
- Found in complexes with one another: FZD8, WNT7B [PMID 14734786].
- Found in complexes with one another: FZD8, WNT8A [PMID 14734786].
- Found in complexes with one another: FZD8, WNT8B [PMID 14734786].
- Found in complexes with one another: FZD8, WNT9A [PMID 14734786].
- Found in complexes with one another: FZD8, WNT9B [PMID 14734786].
- Found in complexes with one another: FZD9, GNAI1, GNB3, GNGT2 [PMID 14734786].
- Found in complexes with one another: FZD9, GNAI2, GNB5 [PMID 14734786].
- Found in complexes with one another: AGT, FZD9 [PMID 14734786].
- Found in complexes with one another: AREG, FZD9 [PMID 14734786].
- Found in complexes with one another: AVP, FZD9 [PMID 14734786].
- Found in complexes with one another: BDNF, FZD9 [PMID 14734786].
- Found in complexes with one another: BMP10, FZD9 [PMID 14734786].
- Found in complexes with one another: BMP15, FZD9 [PMID 14734786].
- Found in complexes with one another: BMP2, FZD9 [PMID 14734786].
- Found in complexes with one another: BMP3, FZD9 [PMID 14734786].
- Found in complexes with one another: BMP4, FZD9 [PMID 14734786].
- Found in complexes with one another: BMP5, FZD9 [PMID 14734786].
- Found in complexes with one another: BMP6, FZD9 [PMID 14734786].
- Found in complexes with one another: BMP7, FZD9 [PMID 14734786].
- Found in complexes with one another: BMP8B, FZD9 [PMID 14734786].
- Found in complexes with one another: BTC, FZD9 [PMID 14734786].
- Found in complexes with one another: CALCA, FZD9 [PMID 14734786].
- Found in complexes with one another: CALCB, FZD9 [PMID 14734786].
- Found in complexes with one another: CCK, FZD9 [PMID 14734786].
- Found in complexes with one another: CD40LG, FZD9 [PMID 14734786].
- Found in complexes with one another: CD80, FZD9 [PMID 14734786].
- Found in complexes with one another: CD86, FZD9 [PMID 14734786].
- Found in complexes with one another: CGA, FZD9 [PMID 14734786].
- Found in complexes with one another: CRH, FZD9 [PMID 14734786].
- Found in complexes with one another: CSF2, FZD9 [PMID 14734786].
- Found in complexes with one another: CSF3, FZD9 [PMID 14734786].
- Found in complexes with one another: CXCL8, FZD9 [PMID 14734786].
- Found in complexes with one another: DBI, FZD9 [PMID 14734786].
- Found in complexes with one another: DHH, FZD9 [PMID 14734786].
- Found in complexes with one another: DLL1, FZD9 [PMID 14734786].
- Found in complexes with one another: DLL3, FZD9 [PMID 14734786].
- Found in complexes with one another: DLL4, FZD9 [PMID 14734786].
- Found in complexes with one another: EDN1, FZD9 [PMID 14734786].
- Found in complexes with one another: EDN2, FZD9 [PMID 14734786].
- Found in complexes with one another: EDN3, FZD9 [PMID 14734786].
- Found in complexes with one another: EGF, FZD9 [PMID 14734786].
- Found in complexes with one another: EPO, FZD9 [PMID 14734786].
- Found in complexes with one another: EREG, FZD9 [PMID 14734786].
- Found in complexes with one another: FASLG, FZD9 [PMID 14734786].
- Found in complexes with one another: FGF1, FZD9 [PMID 14734786].
- Found in complexes with one another: FGF10, FZD9 [PMID 14734786].
- Found in complexes with one another: FGF11, FZD9 [PMID 14734786].
- Found in complexes with one another: FGF13, FZD9 [PMID 14734786].
- Found in complexes with one another: FGF14, FZD9 [PMID 14734786].
- Found in complexes with one another: FGF16, FZD9 [PMID 14734786].
- Found in complexes with one another: FGF17, FZD9 [PMID 14734786].
- Found in complexes with one another: FGF18, FZD9 [PMID 14734786].
- Found in complexes with one another: FGF19, FZD9 [PMID 14734786].
- Found in complexes with one another: FGF2, FZD9 [PMID 14734786].
- Found in complexes with one another: FGF20, FZD9 [PMID 14734786].
- Found in complexes with one another: FGF21, FZD9 [PMID 14734786].
- Found in complexes with one another: FGF22, FZD9 [PMID 14734786].
- Found in complexes with one another: FGF23, FZD9 [PMID 14734786].
- Found in complexes with one another: FGF3, FZD9 [PMID 14734786].
- Found in complexes with one another: FGF4, FZD9 [PMID 14734786].
- Found in complexes with one another: FGF5, FZD9 [PMID 14734786].
- Found in complexes with one another: FGF6, FZD9 [PMID 14734786].
- Found in complexes with one another: FGF7, FZD9 [PMID 14734786].
- Found in complexes with one another: FGF8, FZD9 [PMID 14734786].
- Found in complexes with one another: FGF9, FZD9 [PMID 14734786].
- Found in complexes with one another: FSHB, FZD9 [PMID 14734786].
- Found in complexes with one another: FZD9, GAL [PMID 14734786].
- Found in complexes with one another: FZD9, GAST [PMID 14734786].
- Found in complexes with one another: FZD9, GCG [PMID 14734786].
- Found in complexes with one another: FZD9, GDF10 [PMID 14734786].
- Found in complexes with one another: FZD9, GDF11 [PMID 14734786].
- Found in complexes with one another: FZD9, GDF2 [PMID 14734786].
- Found in complexes with one another: FZD9, GDF3 [PMID 14734786].
- Found in complexes with one another: FZD9, GDF5 [PMID 14734786].
- Found in complexes with one another: FZD9, GDF6 [PMID 14734786].
- Found in complexes with one another: FZD9, GDF7 [PMID 14734786].
- Found in complexes with one another: FZD9, GDF9 [PMID 14734786].
- Found in complexes with one another: FZD9, GDNF [PMID 14734786].
- Found in complexes with one another: FZD9, GH1 [PMID 14734786].
- Found in complexes with one another: FZD9, GHRH [PMID 14734786].